Astrocyte-targeted adjuvants
Glioblastoma Immunotherapy Adjuvants for Glial Cell Polarization Regulation. Jun Seo Park, et al. Exp Neurobiol. 2025 Dec 31;34(6). PMC12741670, F3

Mechanisms of astrocyte-targeted adjuvants. Illustration of the direct and indirect pathways that shift astrocytes toward a pro-inflammatory neurotoxic phenotype. Direct PRR engagement: Poly-ICLC activates TLR3 on astrocytes, localized in rough ER/endolysosomes, leading to TBK1→IRF3 phosphorylation, MHC-II upregulation, and robust chemokine (Cxcl10, Ccl5, Isg15) production. C100 micelles deliver cGAMP to the cytosol, where it binds STING, which activates STING→TBK1→IRF3 signaling and induces intersynaptogenic factors (Gpc4, Gpc6) through NF-κB and STAT1 axis activation. Functional consequences of A1 conversion include chemokine-mediated recruitment of CXCR3+ effector T cells and NK cells, upregulation of antigen-processing machinery to enhance cross-presentation to CD8+ T cells, and release of reactive nitrogen species and glutamate that impair tumor metabolic homeostasis

Automatic matches of the figure's words to Homo sapiens gene names (unchecked): TBK1, TLR3, IRF3, STAT1
